GMP biosynthesis in Prochlorococcus marinus (strain MIT 9301)

Class: Purine metabolism

Sub-pathway: GMP from XMP (L-Gln route)
Step 1 of 1: GMP synthase [glutamine-hydrolyzing], gene guaA (P9301_00361), UniProt A3PA84, EC 6.3.5.2
  XMP + L-glutamine + ATP + H2O = GMP + L-glutamate + AMP + diphosphate + 2 H(+) [RHEA:11680]
  Function: Catalyzes the synthesis of GMP from XMP.
  Evidence for the pathway: by sequence model
